Organism: Acidiphilium cryptum (strain JF-5)

Sub-pathway: 5-phospho-alpha-D-ribose 1-diphosphate from D-ribose 5-phosphate (route II)
Step 3 of 3: Ribose 1,5-bisphosphate phosphokinase PhnN, gene phnN (Acry_2919), UniProt A5G2M7, EC 2.7.4.23
  alpha-D-ribose 1,5-bisphosphate + ATP = 5-phospho-alpha-D-ribose 1-diphosphate + ADP [RHEA:20109]
  Function: Catalyzes the phosphorylation of ribose 1,5-bisphosphate to 5-phospho-D-ribosyl alpha-1-diphosphate (PRPP).
  Evidence for the pathway: by sequence model

Pathway: 5-phospho-alpha-D-ribose 1-diphosphate biosynthesis (metabolic intermediate biosynthesis) in Acidiphilium cryptum (strain JF-5).
